MNXR148014: CDPcholine:1-alkenyl-2-acylglycerol cholinephosphotransferase

Reaction: CDP-choline (MNXM1103046) + 1-O-(1Z)-alkenyl-2-acylglycerol (MNXM730376) = CMP (MNXM1103302) + Plasmenylcholine (MNXM730344)
Mass and charge balanced.
Compounds:
- CDP-choline (MNXM1103046; chebi:58779), C14H25N4O11P2, charge -1, SMILES C[N+](C)(C)CCOP(=O)([O-])OP(=O)([O-])OC[C@H]1O[C@@H](N2C=CC(N)=NC2=O)[C@H](O)[C@@H]1O
- 1-O-(1Z)-alkenyl-2-acylglycerol (MNXM730376; chebi:77305), C6H8O4*2, charge 0, SMILES [*]/C=C\OCC(CO)OC([*])=O
- CMP (MNXM1103302; chebi:60377), C9H12N3O8P, charge -2, SMILES NC1=NC(=O)N([C@@H]2O[C@H](COP(=O)([O-])[O-])[C@@H](O)[C@H]2O)C=C1
- Plasmenylcholine (MNXM730344; keggC:C00958), C11H21NO7P*2, charge 1, SMILES [*]/C=C\OCC(COP(=O)(O)OCC[N+](C)(C)C)OC([*])=O
EC numbers: 2.7.8.22 (1-alkenyl-2-acylglycerol choline phosphotransferase)

The same reaction in each source database:
- KEGG R03110 (CDPcholine:1-alkenyl-2-acylglycerol cholinephosphotransferase): CDP-choline + 1-Alkenyl-2-acylglycerol <=> CMP + Plasmenylcholine
- ModelSEED rxn06314 (CDPcholine:1-alkenyl-2-acylglycerol cholinephosphotransferase; R03110): CDPcholine + 1-Alkenyl-2-acylglycerol = CMP + H+ + Plasmenylcholine
